RHEA:74807: 2-(5Z,8Z,11Z,14Z)-eicosatetraenoyl-sn-glycero-3-phosphocholine + octadecanoyl-CoA = 1-octadecanoyl-2-(5Z,8Z,11Z,14Z-eicosatetraenoyl)-sn-glycero-3-phosphocholine + CoA

Left side:
- 2-(5Z,8Z,11Z,14Z)-eicosatetraenoyl-sn-glycero-3-phosphocholine [2-arachidonoyl-sn-glycero-3-phosphocholine]: CHEBI:76079; formula C28H50NO7P, charge 0; SMILES CCCCC/C=C\C/C=C\C/C=C\C/C=C\CCCC(=O)O[C@H](CO)COP(=O)([O-])OCC[N+](C)(C)C
- octadecanoyl-CoA [stearoyl-CoA(4−)]: CHEBI:57394; formula C39H66N7O17P3S, charge -4; SMILES CCCCCCCCCCCCCCCCCC(=O)SCCNC(=O)CCNC(=O)[C@H](O)C(C)(C)COP(=O)([O-])OP(=O)([O-])OC[C@H]1O[C@@H](n2cnc3c(N)ncnc32)[C@H](O)[C@@H]1OP(=O)([O-])[O-]
Right side:
- 1-octadecanoyl-2-(5Z,8Z,11Z,14Z-eicosatetraenoyl)-sn-glycero-3-phosphocholine [1-stearoyl-2-arachidonoyl-sn-glycero-3-phosphocholine]: CHEBI:74965; formula C46H84NO8P, charge 0; SMILES CCCCC/C=C\C/C=C\C/C=C\C/C=C\CCCC(=O)O[C@H](COC(=O)CCCCCCCCCCCCCCCCC)COP(=O)([O-])OCC[N+](C)(C)C
- CoA [coenzyme A(4−)]: CHEBI:57287; formula C21H32N7O16P3S, charge -4; SMILES CC(C)(COP(=O)([O-])OP(=O)([O-])OC[C@H]1O[C@@H](n2cnc3c(N)ncnc32)[C@H](O)[C@@H]1OP(=O)([O-])[O-])[C@@H](O)C(=O)NCCC(=O)NCCS
Reaction SMILES (left to right): CCCCC/C=C\C/C=C\C/C=C\C/C=C\CCCC(=O)O[C@H](CO)COP(=O)([O-])OCC[N+](C)(C)C.CCCCCCCCCCCCCCCCCC(=O)SCCNC(=O)CCNC(=O)[C@H](O)C(C)(C)COP(=O)([O-])OP(=O)([O-])OC[C@H]1O[C@@H](N2C=NC3=C2N=CN=C3N)[C@H](O)[C@@H]1OP(=O)([O-])[O-]>>CCCCC/C=C\C/C=C\C/C=C\C/C=C\CCCC(=O)O[C@H](COC(=O)CCCCCCCCCCCCCCCCC)COP(=O)([O-])OCC[N+](C)(C)C.CC(C)(COP(=O)([O-])OP(=O)([O-])OC[C@H]1O[C@@H](N2C=NC3=C2N=CN=C3N)[C@H](O)[C@@H]1OP(=O)([O-])[O-])[C@@H](O)C(=O)NCCC(=O)NCCS
Status: approved, chemically balanced.
Gene Ontology function: GO:0047190 2-acylglycerophosphocholine O-acyltransferase activity
Specific form of: a 2-acyl-sn-glycero-3-phosphocholine + an acyl-CoA = a 1,2-diacyl-sn-glycero-3-phosphocholine + CoA (RHEA:10332)

Enzymes curated in Swiss-Prot (2 proteins, 2 organisms):
- Homo sapiens (Human): LPGAT1, Acyl-CoA:lysophosphatidylglycerol acyltransferase 1 (Q92604; experimental; PMID:36049524)
- Mus musculus (Mouse): Lpgat1, Acyl-CoA:lysophosphatidylglycerol acyltransferase 1 (Q91YX5; by similarity)

Literature: PMID:36049524
